GIMAP8 (Homo sapiens): relations recorded in Comparative Toxicogenomics Database

GIMAP8 is affected by 8-Br-cAMP [PMID 22079614]; S-(1,2-dichlorovinyl)-L-cysteine [PMID 35811015]; aflatoxin B1 [PMID 22100608, 30157460]; benzo[a]pyrene [PMID 20064835, 22316170, 27901495]; calcitriol [PMID 16002434]; doxorubicin [PMID 29803840]; ethyl methanesulfonate [PMID 23649840]; lipopolysaccharide [PMID 27339419, 35811015]; methyl methanesulfonate [PMID 23649840]; nickel atom [PMID 23195993]; paracetamol [PMID 26690555]; picoxystrobin [PMID 33512557]; triclosan [PMID 30510588]; valproic acid [PMID 29154799].